Possible Homo sapiens genes, matched automatically to the figure's text: TSG101, RABAC1, CHMP6, VPS25

Caption: Alkaline responses in Rim101 regulation. Alkaline pH stimulates Rim101 activity through increased expression and proteolytic activation. The ESCRT-I, ESCRT-II, and Snf7-Vps20 complexes are required for Rim101 activation. The Rim13p-dependent C-terminal proteolytic processing event also depends on Rim20, Rim8, and other transmembrane proteins. Full-length Rim101-long does not have a known activity. Processed Rim101-short is required for the alkaline response, which includes activation of alkaline pH-induced genes, repression of alkaline pH-repressed genes, and filamentation. Since Rim101 is an alkaline pH-induced gene, its expression may depend on autoregulation by Rim101-short. Alkaline pH also stimulates a RIM101-independent pathway. This pathway activates PHR2 expression and stimulates filamentation in conjugation with Rim101.
Paper: Environmental Sensing and Signal Transduction Pathways Regulating Morphopathogenic Determinants of Candida albicans. Subhrajit Biswas, et al. Microbiol Mol Biol Rev. 2007 Jun;71(2):348-376. PMC1899878, FIG. 7
Pathway figure: Alkaline responses in Rim101 regulation
